Pathway figure: Molecular mechanism of KGN induced AMPK-SIRT1/Antioxidant signalling pathway
Paper: Nanomedicine-Driven Approaches for Kartogenin Delivery: Advancing Chondrogenic Differentiation and Cartilage Regeneration in Tissue Engineering. Samapika Bhuyan, et al. Int J Nanomedicine. 2025;20(NA). PMC12174920, F7
Possible Homo sapiens genes, matched automatically to the figure's text: SMAD4, SMAD9, SMAD5, SMAD1, SOX9, SP4, SIRT1, CAT

Caption: Molecular mechanism of KGN induced AMPK-SIRT1/Antioxidant signalling pathway.71,72
